Reaction: N,N-dimethylformamide amidohydrolase
KEGG reaction R02509

Equation:
N,N-Dimethylformamide + H2O <=> Dimethylamine + Formate

Compounds:
* H2O (C00001, H2O)
* Formate (C00058, CH2O2)
* Dimethylamine (C00543, C2H7N)
* N,N-Dimethylformamide (C03134, C3H7NO)

Substrate-product pairs:
* Formate / N,N-Dimethylformamide (RC00111)
* Dimethylamine / N,N-Dimethylformamide (RC00731)

Pathways:
* Glyoxylate and dicarboxylate metabolism (map00630)
* Metabolic pathways (map01100)

Enzymes:
* N,N-dimethylformamidase (EC 3.5.1.56)

Orthologs:
* N,N-dimethylformamidase large subunit (dmfA2, K03418)
* N,N-dimethylformamidase small subunit (dmfA1, K25305)

Cross-references:
* RHEA: 19520
